MNXR133967: membrane alanyl aminopeptidase

Reaction: L-lysine (MNXM1364268) + Phenylalanyl-Lysine (MNXM1367152) = Lys-Phe-Lys (MNXM168267) + H(+) (MNXM1) + H2O (WATER)
Mass and charge balanced.
EC numbers: 3.4.11.2 (membrane alanyl aminopeptidase)

The same reaction in each source database:
- SABIO-RK 9753: H2O + Lys-Phe-Lys = Lysine + Phe-Lys
